Olfr1410 (MGI:MGI:3031244)
Organism: Mus musculus
Type: Gene Ontology causal activity model

Annotated activities:
- Or9s14 acts causally upstream of or within G protein-coupled receptor signaling pathway [sequence alignment: PMID 14611657]
- Or9s14 acts causally upstream of or within sensory perception of smell [sequence alignment: PMID 14611657]
- Or9s14 has olfactory receptor activity [sequence alignment: PMID 14611657]
Other statements:
- Or9s14 (located in membrane) [sequence alignment: PMID 14611657]